PIP5K1B: pathway-derived functional interactions
Reactome functional interaction network. Organism: Homo sapiens.

- PIP5K1B is acted on by [activation] RAC1, ROCK1, ROCK2.
- PIP5K1B is functionally linked, without direction, to [same complex, shared input] DVL1, DVL2, DVL3.